Relations of Homo sapiens COA8 in Comparative Toxicogenomics Database, through Pathway Commons
Gene-to-gene relations here were derived automatically, often by joining two papers through a shared chemical. They need not mean that one gene acts on the other.

COA8 has its state changed by ABCB1 [PMID 25728017, 28903495]; ALAD [PMID 16341691, 19515364, 20510440, 28903495, 30025905, 30081045]; ALDH2 [PMID 28212632, 28903495]; AQP7 [PMID 11972053, 32406909]; AQP9 [PMID 11972053, 19341753, 32406909]; AS3MT [PMID 28537708, 32406909]; BACH1 [PMID 28903495, 36096218]; CTSL [PMID 23968587, 32406909]; GCLM [PMID 25728017, 28903495]; GSTO1 [PMID 16930657, 32406909]; GSTT1 [PMID 25728017, 28903495]; HECTD4 [PMID 28212632, 28903495]; MT2A [PMID 22005883, 28903495]; MYL2 [PMID 28212632, 28903495]; PNP [PMID 12928150, 19248796, 32406909]; SLC11A2 [PMID 25483413, 28903495]; SLC4A7 [PMID 17687451, 28903495]; SLCO1B1 [PMID 16479312, 32406909]; STIM1 [PMID 24953315, 28903495]; TRPC1 [PMID 24953315, 28903495]; VDR [PMID 19515364, 20692022, 23433214, 28903495].
COA8 is affected by aflatoxin B1 [PMID 30157460]; arsenite(3-) [PMID 32406909]; benzo[a]pyrene [PMID 30157460]; bisphenol A [PMID 31601247]; butan-1-ol [PMID 29432896]; cadmium atom [PMID 23369406]; copper(II) sulfate [PMID 19549813]; crocidolite asbestos [PMID 29523930]; cyclosporin A [PMID 20106945, 25562108]; diazinon [PMID 22964155]; disodium selenite [PMID 18175754]; doxorubicin [PMID 29803840]; fulvestrant [PMID 31601247]; lead(0) [PMID 28903495]; methyl methanesulfonate [PMID 23649840]; sunitinib [PMID 31533062]; temozolomide [PMID 31758290].
COA8 is in a complex with G3BP1.